# Nucleotide import

Organism: Mus musculus
Source: MitoCarta3.0 (Rath et al. 2021, PMID:33174596)

Members (9):
- Slc25a36 (solute carrier family 25, member 36): (inner membrane)
- Slc25a5 (solute carrier family 25 (mitochondrial carrier, adenine nucleotide translocator), member 5): (inner membrane)
- Slc25a4 (solute carrier family 25 (mitochondrial carrier, adenine nucleotide translocator), member 4): (inner membrane)
- Slc25a31 (solute carrier family 25 (mitochondrial carrier; adenine nucleotide translocator), member 31): (inner membrane)
- Slc25a23 (solute carrier family 25 (mitochondrial carrier; phosphate carrier), member 23): (inner membrane)
- Slc25a41 (solute carrier family 25, member 41): (inner membrane)
- Slc25a33 (solute carrier family 25, member 33): (inner membrane)
- Slc25a25 (solute carrier family 25 (mitochondrial carrier, phosphate carrier), member 25): (inner membrane)
- Slc25a24 (solute carrier family 25 (mitochondrial carrier, phosphate carrier), member 24): (inner membrane)

Parent terms: is a Nucleotide metabolism
